Predicting Essential Components of Signal Transduction Networks: A Dynamic Model of Guard Cell Abscisic Acid Signaling
Predicting Essential Components of Signal Transduction Networks: A Dynamic Model of Guard Cell Abscisic Acid Signaling. Song Li, et al. PLoS Biol. 2006 Oct;4(10):e312. PMC1564158, F2

The color of the nodes represents their function: enzymes are shown in red, signal transduction proteins are green, membrane transport–related nodes are blue, and secondary messengers and small molecules are orange. Small black filled circles represent putative intermediary nodes mediating indirect regulatory interactions. Arrowheads represent activation, and short perpendicular bars indicate inhibition. Light blue lines denote interactions derived from species other than Arabidopsis; dashed light-blue lines denote inferred negative feedback loops on pHc and S1P. Nodes involved in the same metabolic pathway or protein complex are bordered by a gray box; only those arrows that point into or out of the box signify information flow (signal transduction).The full names of network components corresponding to each abbreviated node label are: ABA, abscisic acid; ABI1/2, protein phosphatase 2C ABI1/2; ABH1, mRNA cap binding protein; Actin, actin cytoskeleton reorganization; ADPRc, ADP ribose cyclase; AGB1, heterotrimeric G protein β component; AnionEM, anion efflux at the plasma membrane; Arg, arginine; AtPP2C, protein phosphatase 2C; Atrboh, NADPH oxidase; CaIM, Ca2+ influx across the plasma membrane; Ca2+ ATPase, Ca2+ ATPases and Ca2+/H+ antiporters responsible for Ca2+ efflux from the cytosol; Ca2+c, cytosolic Ca2+ increase; cADPR, cyclic ADP-ribose; cGMP, cyclic GMP; CIS, Ca2+ influx to the cytosol from intracellular stores; DAG, diacylglycerol; Depolar, plasma membrane depolarization; ERA1, farnesyl transferase ERA1; GC, guanyl cyclase; GCR1, putative G protein–coupled receptor; GPA1, heterotrimeric G protein α subunit; GTP, guanosine 5′-triphosphate; H+ ATPase, H+ ATPase at the plasma membrane; InsPK, inositol polyphosphate kinase; InsP3, inositol-1,4,5-trisphosphate; InsP6, inositol hexakisphosphate; KAP, K+ efflux through rapidly activating K+ channels (AP channels) at the plasma membrane; KEV, K+ efflux from the vacuole to the cytosol; KOUT, K+ efflux through slowly activating outwardly-rectifying K+ channels at the plasma membrane; NAD+, nicotinamide adenine dinucleotide; NADPH, nicotinamide adenine dinucleotide phosphate; NOS, Nitric oxide synthase; NIA12, Nitrate reductase; NO, Nitric oxide; OST1, protein kinase open stomata 1; PA, phosphatidic acid; PC, phosphatidyl choline; PEPC, phosphoenolpyruvate carboxylase; PIP2, phosphatidylinositol 4,5-bisphosphate; PLC, phospholipase C; PLD, phospholipase D; RAC1, small GTPase RAC1; RCN1, protein phosphatase 2A; ROP2, small GTPase ROP2; ROP10, small GTPase ROP10; ROS, reactive oxygen species; SphK, sphingosine kinase; S1P, sphingosine-1-phosphate.

Text mining of the figure suggests these Homo sapiens genes: PEPC, RCN1, GC, PC, RAC1, ABI1
